enabled by YDR124W Scer
GO-CAM causal activity model. Organism: Saccharomyces cerevisiae S288C.

Other statements:
- YDR124W (located in mitochondrion) [direct assay: PMID 31945465]
- YHL042W (located in endoplasmic reticulum) [direct assay: PMID 31945465]
- YHR140W (located in endoplasmic reticulum) [direct assay: PMID 31945465]
- YJL218W (located in mitochondrion) [direct assay: PMID 31945465]
- YPL088W (located in cytosol) [direct assay: PMID 31945465]
- YPL264C (located in endoplasmic reticulum) [direct assay: PMID 31945465]

Gene products: YDR124W, YHL042W, YHR140W, YJL218W, YPL088W, YPL264C